MNXR172779: prostaglandin-D synthase

Reaction: L-PGDS (MNXM1100157) + 9,11-Epoxymethano-prostaglandin H2 (MNXM166714) = Enzyme-ligand complex (MNXM162296)
Not balanced or not checked.
Compounds:
- L-PGDS (MNXM1100157; sabiorkM:31010)
- 9,11-Epoxymethano-prostaglandin H2 (MNXM166714; sabiorkM:28717), C21H34O4, charge 0, SMILES CCCCCC(O)/C=C/C1C2COC(C2)C1C/C=C/CCCC(=O)O
- Enzyme-ligand complex (MNXM162296; sabiorkM:29030)
EC numbers: 5.3.99.2 (prostaglandin-D synthase)

The same reaction in each source database:
- SABIO-RK 14982: 9,11-Epoxymethano-prostaglandin H2 + L-PGDS = Enzyme-ligand complex
